Neostigmine methylsulfate and inorganic salt
KEGG drug D04114
Also called: Miopin (TN)

[Properties]
Component: Neostigmine methylsulfate, Sodium chloride, Calcium chloride, Sodium bicarbonate, Potassium L-aspartate

[Efficacy]
Anti-accommondation disturbance, Acetylcholinesterase inhibitor

[Classification]
Anatomical Therapeutic Chemical (ATC) classification > N NERVOUS SYSTEM > N07 OTHER NERVOUS SYSTEM DRUGS > N07A PARASYMPATHOMIMETICS > N07AA Anticholinesterases > N07AA51 Neostigmine, combinations
Therapeutic category of drugs in Japan > 1  Agents affecting nervous system and sensory organs > 13  Agents affecting sensory organs > 131  Ophthalmic agents > 1319  Others

[Comment]
Therapeutic category: 1319
ATC code: N07AA51
Product: D04114<JP>

[Cross-references]
PubChem: 17398029
